Text mining of the figure suggests these Homo sapiens genes: STEAP3, NCOA4, HSPB1, HMOX1, KEAP1

Caption: Mechanisms of iron metabolism in ferroptosis. Fe3+ can couple to transferrin and enter the intercellular milieu mediated by TfR1. Transferrin can be recycled and exported extracellularly and blocked by HSPB1. Fe3+ is reduced to Fe2+ by DMT1 in endosomes, and Fe2+ can be transported into the cytoplasm. Fe2+ can be released from ferritin through NCOA4-mediated ferritin phagocytosis, and part of Fe2+ can be exported outside the cell and oxidized by FPN. In addition, DOX can also induce ferroptosis. Cardiac output of DOX activates the Keap1/Nrf2 pathway, and Nrf2 further activates the downstream protein Hmox1 and prompts it to oxidize heme and release iron, leading to ferroptosis.
Paper: Ferroptosis, necroptosis, and pyroptosis in the occurrence and development of ovarian cancer. Chunmei Zhang, et al. Front Immunol. 2022;13:920059. PMC9361070, F2
Pathway figure: Ferroptosis, necroptosis, and pyroptosis in the occurrence and development of ovarian cancer
